RHEA:56712: phosphatidylglycerol--prolipoprotein diacylglyceryl transferase (part 3 of 3)

Enzyme classification: EC 2.5.1.145, phosphatidylglycerol--prolipoprotein diacylglyceryl transferase
Equation: L-cysteinyl-[prolipoprotein] + a 1,2-diacyl-sn-glycero-3-phospho-(1'-sn-glycerol) = an S-1,2-diacyl-sn-glyceryl-L-cysteinyl-[prolipoprotein] + sn-glycerol 1-phosphate + H(+)
Left side:
- L-cysteinyl-[prolipoprotein]: GENERIC:14679; reactive part L-cysteine residue (CHEBI:29950)
- a 1,2-diacyl-sn-glycero-3-phospho-(1'-sn-glycerol) [1,2-diacyl-sn-glycero-3-phospho-(1'-sn-glycerol)(1−)]: CHEBI:64716; formula C8H12O10PR2, charge -1; SMILES *C(=O)OC[C@H](COP(=O)([O-])OC[C@@H](O)CO)OC(*)=O
Right side:
- an S-1,2-diacyl-sn-glyceryl-L-cysteinyl-[prolipoprotein]: GENERIC:14680; reactive part an S-1,2-diacyl-sn-glyceryl-L-cysteine residue (CHEBI:140658)
- sn-glycerol 1-phosphate [sn-glycerol 1-phosphate(2−)]: CHEBI:57685; formula C3H7O6P, charge -2; SMILES O=P([O-])([O-])OC[C@@H](O)CO
- H(+) [hydron]: CHEBI:15378; formula H, charge 1; SMILES [H+]
Reaction SMILES (left to right): *N[C@@H](CS)C(*)=O.*C(=O)OC[C@H](COP(=O)([O-])OC[C@@H](O)CO)OC(*)=O>>*N[C@@H](CSC[C@@H](COC(*)=O)OC(*)=O)C(*)=O.O=P([O-])([O-])OC[C@@H](O)CO.[H+]
Status: approved, chemically balanced.
Gene Ontology function: GO:0008961 phosphatidylglycerol-prolipoprotein diacylglyceryl transferase activity
Cross-references: EcoCyc RXN0-20; MetaCyc RXN0-20

- Pseudomonas putida (strain ATCC 700007 / DSM 6899 / JCM 31910 / BCRC 17059 / LMG 24140 / F1): lgt, Phosphatidylglycerol--prolipoprotein diacylglyceryl transferase (A5WAK7; by sequence model)
- Pseudomonas putida (strain GB-1): lgt, Phosphatidylglycerol--prolipoprotein diacylglyceryl transferase (B0KP20; by sequence model)
- Pseudomonas putida (strain W619): lgt, Phosphatidylglycerol--prolipoprotein diacylglyceryl transferase (B1J2P4; by sequence model)
- Pseudomonas savastanoi pv. phaseolicola (strain 1448A / Race 6) (Pseudomonas syringae pv. phaseolicola (strain 1448A / Race 6)): lgt, Phosphatidylglycerol--prolipoprotein diacylglyceryl transferase (Q48CC8; by sequence model)
- Pseudomonas syringae pv. syringae (strain B728a): lgt, Phosphatidylglycerol--prolipoprotein diacylglyceryl transferase (Q4ZLV4; by sequence model)
- Pseudomonas syringae pv. tomato (strain ATCC BAA-871 / DC3000): lgt, Phosphatidylglycerol--prolipoprotein diacylglyceryl transferase (Q87UL3; by sequence model)
- Psychrobacter arcticus (strain DSM 17307 / VKM B-2377 / 273-4): lgt, Phosphatidylglycerol--prolipoprotein diacylglyceryl transferase (Q4FQ51; by sequence model)
- Psychromonas ingrahamii (strain DSM 17664 / CCUG 51855 / 37): lgt, Phosphatidylglycerol--prolipoprotein diacylglyceryl transferase (A1SS95; by sequence model)
- Ralstonia nicotianae (strain ATCC BAA-1114 / GMI1000) (Ralstonia solanacearum): lgt, Phosphatidylglycerol--prolipoprotein diacylglyceryl transferase (Q8XWR3; by sequence model)
- Ralstonia pickettii (strain 12J): lgt, Phosphatidylglycerol--prolipoprotein diacylglyceryl transferase (B2UAK3; by sequence model)
- Rhizobium leguminosarum bv. trifolii (strain WSM2304): lgt, Phosphatidylglycerol--prolipoprotein diacylglyceryl transferase (B5ZY45; by sequence model)
- Rhizobium meliloti (strain 1021) (Ensifer meliloti) (Sinorhizobium meliloti): lgt, Phosphatidylglycerol--prolipoprotein diacylglyceryl transferase (Q92N77; by sequence model)
- Rhizorhabdus wittichii (strain DSM 6014 / CCUG 31198 / JCM 15750 / NBRC 105917 / EY 4224 / RW1) (Sphingomonas wittichii): lgt, Phosphatidylglycerol--prolipoprotein diacylglyceryl transferase (A5V5N0; by sequence model)
- Rhodococcus jostii (strain RHA1): lgt, Phosphatidylglycerol--prolipoprotein diacylglyceryl transferase (Q0SHZ8; by sequence model)
- Rhodopirellula baltica (strain DSM 10527 / NCIMB 13988 / SH1): lgt, Phosphatidylglycerol--prolipoprotein diacylglyceryl transferase (Q7UMF7; by sequence model)
- Rhodopseudomonas palustris (strain ATCC BAA-98 / CGA009): lgt, Phosphatidylglycerol--prolipoprotein diacylglyceryl transferase (P60973; by sequence model)
- Rhodopseudomonas palustris (strain BisA53): lgt, Phosphatidylglycerol--prolipoprotein diacylglyceryl transferase (Q07RP9; by sequence model)
- Rhodospirillum centenum (strain ATCC 51521 / SW): lgt, Phosphatidylglycerol--prolipoprotein diacylglyceryl transferase (B6ITJ7; by sequence model)
- Rhodospirillum rubrum (strain ATCC 11170 / ATH 1.1.1 / DSM 467 / LMG 4362 / NCIMB 8255 / S1): lgt, Phosphatidylglycerol--prolipoprotein diacylglyceryl transferase (Q2RWQ0; by sequence model)
- Rickettsia africae (strain ESF-5): lgt, Phosphatidylglycerol--prolipoprotein diacylglyceryl transferase (C3PM81; by sequence model)
- Rickettsia akari (strain Hartford): lgt, Phosphatidylglycerol--prolipoprotein diacylglyceryl transferase (A8GLY7; by sequence model)
- Rickettsia bellii (strain OSU 85-389): lgt, Phosphatidylglycerol--prolipoprotein diacylglyceryl transferase (A8GUC9; by sequence model)
- Rickettsia bellii (strain RML369-C): lgt, Phosphatidylglycerol--prolipoprotein diacylglyceryl transferase (Q1RKL9; by sequence model)
- Rickettsia canadensis (strain McKiel): lgt, Phosphatidylglycerol--prolipoprotein diacylglyceryl transferase (A8EXB4; by sequence model)
- Rickettsia conorii (strain ATCC VR-613 / Malish 7): lgt, Phosphatidylglycerol--prolipoprotein diacylglyceryl transferase (Q92JJ5; by sequence model)
- Rickettsia felis (strain ATCC VR-1525 / URRWXCal2) (Rickettsia azadi): lgt, Phosphatidylglycerol--prolipoprotein diacylglyceryl transferase (Q4UN74; by sequence model)
- Rickettsia peacockii (strain Rustic): lgt, Phosphatidylglycerol--prolipoprotein diacylglyceryl transferase (C4K166; by sequence model)
- Rickettsia prowazekii (strain Madrid E): lgt, Phosphatidylglycerol--prolipoprotein diacylglyceryl transferase (Q9ZE99; by sequence model)
- Rickettsia rickettsii (strain Iowa): lgt, Phosphatidylglycerol--prolipoprotein diacylglyceryl transferase (B0BVZ1; by sequence model)
- Rickettsia rickettsii (strain Sheila Smith): lgt, Phosphatidylglycerol--prolipoprotein diacylglyceryl transferase (A8GQK5; by sequence model)
- Rickettsia typhi (strain ATCC VR-144 / Wilmington): lgt, Phosphatidylglycerol--prolipoprotein diacylglyceryl transferase (Q68XS2; by sequence model)
- Roseobacter denitrificans (strain ATCC 33942 / OCh 114) (Erythrobacter sp. (strain OCh 114)) (Roseobacter denitrificans): lgt, Phosphatidylglycerol--prolipoprotein diacylglyceryl transferase (Q162V9; by sequence model)
- Ruegeria pomeroyi (strain ATCC 700808 / DSM 15171 / DSS-3) (Silicibacter pomeroyi): lgt, Phosphatidylglycerol--prolipoprotein diacylglyceryl transferase (Q5LUZ4; by sequence model)
- Salmonella agona (strain SL483): lgt, Phosphatidylglycerol--prolipoprotein diacylglyceryl transferase (B5F4U6; by sequence model)
- Salmonella arizonae (strain ATCC BAA-731 / CDC346-86 / RSK2980): lgt, Phosphatidylglycerol--prolipoprotein diacylglyceryl transferase (A9MS81; by sequence model)
- Salmonella choleraesuis (strain SC-B67): lgt, Phosphatidylglycerol--prolipoprotein diacylglyceryl transferase (Q57KB5; by sequence model)
- Salmonella dublin (strain CT_02021853): lgt, Phosphatidylglycerol--prolipoprotein diacylglyceryl transferase (B5FUB0; by sequence model)
- Salmonella enteritidis PT4 (strain P125109): lgt, Phosphatidylglycerol--prolipoprotein diacylglyceryl transferase (B5QWT4; by sequence model)
- Salmonella gallinarum (strain 287/91 / NCTC 13346): lgt, Phosphatidylglycerol--prolipoprotein diacylglyceryl transferase (B5RDX8; by sequence model)
- Salmonella heidelberg (strain SL476): lgt, Phosphatidylglycerol--prolipoprotein diacylglyceryl transferase (B4TGQ7; by sequence model)
- Salmonella newport (strain SL254): lgt, Phosphatidylglycerol--prolipoprotein diacylglyceryl transferase (B4T4Z4; by sequence model)
- Salmonella paratyphi A (strain AKU_12601): lgt, Phosphatidylglycerol--prolipoprotein diacylglyceryl transferase (B5BFG7; by sequence model)
- Salmonella paratyphi A (strain ATCC 9150 / SARB42): lgt, Phosphatidylglycerol--prolipoprotein diacylglyceryl transferase (Q5PEN5; by sequence model)
- Salmonella paratyphi B (strain ATCC BAA-1250 / SPB7): lgt, Phosphatidylglycerol--prolipoprotein diacylglyceryl transferase (A9N2L8; by sequence model)
- Salmonella paratyphi C (strain RKS4594): lgt, Phosphatidylglycerol--prolipoprotein diacylglyceryl transferase (C0PXJ0; by sequence model)
- Salmonella schwarzengrund (strain CVM19633): lgt, Phosphatidylglycerol--prolipoprotein diacylglyceryl transferase (B4TUM0; by sequence model)
- Salmonella typhi: lgt, Phosphatidylglycerol--prolipoprotein diacylglyceryl transferase (P60958; by sequence model)
- Serratia proteamaculans (strain 568): lgt, Phosphatidylglycerol--prolipoprotein diacylglyceryl transferase (A8GIH8; by sequence model)
- Shewanella oneidensis (strain ATCC 700550 / JCM 31522 / CIP 106686 / LMG 19005 / NCIMB 14063 / MR-1): lgt, Phosphatidylglycerol--prolipoprotein diacylglyceryl transferase (Q8EH95; by sequence model)
- Shewanella sp. (strain ANA-3): lgt, Phosphatidylglycerol--prolipoprotein diacylglyceryl transferase (A0KZP6; by sequence model)
- Shewanella sp. (strain MR-4): lgt, Phosphatidylglycerol--prolipoprotein diacylglyceryl transferase (Q0HG84; by sequence model)
- Shewanella sp. (strain MR-7): lgt, Phosphatidylglycerol--prolipoprotein diacylglyceryl transferase (Q0HSH7; by sequence model)
- Shigella boydii serotype 18 (strain CDC 3083-94 / BS512): lgt, Phosphatidylglycerol--prolipoprotein diacylglyceryl transferase (B2TYR3; by sequence model)
- Shigella boydii serotype 4 (strain Sb227): lgt, Phosphatidylglycerol--prolipoprotein diacylglyceryl transferase (Q31XF9; by sequence model)
- Shigella dysenteriae serotype 1 (strain Sd197): lgt, Phosphatidylglycerol--prolipoprotein diacylglyceryl transferase (Q32C93; by sequence model)
- Shigella flexneri: lgt, Phosphatidylglycerol--prolipoprotein diacylglyceryl transferase (P60960; by sequence model)
- Shigella sonnei (strain Ss046): lgt, Phosphatidylglycerol--prolipoprotein diacylglyceryl transferase (Q3YY32; by sequence model)
- Shouchella clausii (strain KSM-K16) (Alkalihalobacillus clausii): lgt, Phosphatidylglycerol--prolipoprotein diacylglyceryl transferase (Q5WDH2; by sequence model)
- Sinorhizobium medicae (strain WSM419) (Ensifer medicae): lgt, Phosphatidylglycerol--prolipoprotein diacylglyceryl transferase (A6UBQ4; by sequence model)
- Sodalis glossinidius (strain morsitans): lgt, Phosphatidylglycerol--prolipoprotein diacylglyceryl transferase (Q2NRH2; by sequence model)
- Solidesulfovibrio magneticus (strain ATCC 700980 / DSM 13731 / RS-1) (Desulfovibrio magneticus): lgt, Phosphatidylglycerol--prolipoprotein diacylglyceryl transferase (C4XU20; by sequence model)
- Staphylococcus aureus: lgt, Phosphatidylglycerol--prolipoprotein diacylglyceryl transferase (P60963; by sequence model)
- Staphylococcus aureus (strain COL): lgt, Phosphatidylglycerol--prolipoprotein diacylglyceryl transferase (Q5HHQ7; by sequence model)
- Staphylococcus aureus (strain JH1): lgt, Phosphatidylglycerol--prolipoprotein diacylglyceryl transferase (A6TZP0; by sequence model)
- Staphylococcus aureus (strain JH9): lgt, Phosphatidylglycerol--prolipoprotein diacylglyceryl transferase (A5IQW5; by sequence model)
- Staphylococcus aureus (strain MRSA252): lgt, Phosphatidylglycerol--prolipoprotein diacylglyceryl transferase (Q6GIN0; by sequence model)
- Staphylococcus aureus (strain MSSA476): lgt, Phosphatidylglycerol--prolipoprotein diacylglyceryl transferase (Q6GB69; by sequence model)
- Staphylococcus aureus (strain MW2): lgt, Phosphatidylglycerol--prolipoprotein diacylglyceryl transferase (Q8NXL8; by sequence model)
- Staphylococcus aureus (strain Mu3 / ATCC 700698): lgt, Phosphatidylglycerol--prolipoprotein diacylglyceryl transferase (A7WZQ9; by sequence model)
- Staphylococcus aureus (strain Mu50 / ATCC 700699): lgt, Phosphatidylglycerol--prolipoprotein diacylglyceryl transferase (P60961; by sequence model)
- Staphylococcus aureus (strain N315): lgt, Phosphatidylglycerol--prolipoprotein diacylglyceryl transferase (P60962; by sequence model)
- Staphylococcus aureus (strain NCTC 8325 / PS 47): lgt, Phosphatidylglycerol--prolipoprotein diacylglyceryl transferase (Q2G044; by sequence model)
- Staphylococcus aureus (strain Newman): lgt, Phosphatidylglycerol--prolipoprotein diacylglyceryl transferase (A6QF69; by sequence model)
- Staphylococcus aureus (strain USA300 / TCH1516): lgt, Phosphatidylglycerol--prolipoprotein diacylglyceryl transferase (A8Z037; by sequence model)
- Staphylococcus aureus (strain USA300): lgt, Phosphatidylglycerol--prolipoprotein diacylglyceryl transferase (Q2FIN2; by sequence model)
- Staphylococcus aureus (strain bovine RF122 / ET3-1): lgt, Phosphatidylglycerol--prolipoprotein diacylglyceryl transferase (Q2YSG7; by sequence model)
- Staphylococcus carnosus (strain TM300): lgt, Phosphatidylglycerol--prolipoprotein diacylglyceryl transferase (B9DJL7; by sequence model)
- Staphylococcus epidermidis (strain ATCC 12228 / FDA PCI 1200): lgt, Phosphatidylglycerol--prolipoprotein diacylglyceryl transferase (Q8CTE6; by sequence model)
- Staphylococcus epidermidis (strain ATCC 35984 / DSM 28319 / BCRC 17069 / CCUG 31568 / BM 3577 / RP62A): lgt, Phosphatidylglycerol--prolipoprotein diacylglyceryl transferase (Q5HQW7; by sequence model)
- Staphylococcus haemolyticus (strain JCSC1435): lgt, Phosphatidylglycerol--prolipoprotein diacylglyceryl transferase (Q4L4I8; by sequence model)
- Staphylococcus saprophyticus subsp. saprophyticus (strain ATCC 15305 / DSM 20229 / NCIMB 8711 / NCTC 7292 / S-41): lgt, Phosphatidylglycerol--prolipoprotein diacylglyceryl transferase (Q49VV9; by sequence model)
- Staphylococcus xylosus: lgt, Phosphatidylglycerol--prolipoprotein diacylglyceryl transferase (Q9S1H4; by sequence model)
- Stenotrophomonas maltophilia (strain K279a): lgt, Phosphatidylglycerol--prolipoprotein diacylglyceryl transferase (B2FPF9; by sequence model)
- Stenotrophomonas maltophilia (strain R551-3): lgt, Phosphatidylglycerol--prolipoprotein diacylglyceryl transferase (B4SK34; by sequence model)
- Streptococcus agalactiae serotype III (strain NEM316): lgt, Phosphatidylglycerol--prolipoprotein diacylglyceryl transferase (Q8E669; by sequence model)
- Streptococcus agalactiae serotype Ia (strain ATCC 27591 / A909 / CDC SS700): lgt, Phosphatidylglycerol--prolipoprotein diacylglyceryl transferase (Q3K1W8; by sequence model)
- Streptococcus agalactiae serotype V (strain ATCC BAA-611 / 2603 V/R): lgt, Phosphatidylglycerol--prolipoprotein diacylglyceryl transferase (Q8E0J4; by sequence model)
- Streptococcus equi subsp. equi (strain 4047): lgt, Phosphatidylglycerol--prolipoprotein diacylglyceryl transferase (C0M7Z3; by sequence model)
- Streptococcus equi subsp. zooepidemicus (strain H70): lgt, Phosphatidylglycerol--prolipoprotein diacylglyceryl transferase (C0MCZ9; by sequence model)
- Streptococcus equi subsp. zooepidemicus (strain MGCS10565): lgt, Phosphatidylglycerol--prolipoprotein diacylglyceryl transferase (B4U3X6; by sequence model)
- Streptococcus gordonii (strain Challis / ATCC 35105 / BCRC 15272 / CH1 / DL1 / V288): lgt, Phosphatidylglycerol--prolipoprotein diacylglyceryl transferase (A8AW76; by sequence model)
- Streptococcus mutans serotype c (strain ATCC 700610 / UA159): lgt, Phosphatidylglycerol--prolipoprotein diacylglyceryl transferase (P72482; by sequence model)
- Streptococcus pneumoniae (strain 70585): lgt, Phosphatidylglycerol--prolipoprotein diacylglyceryl transferase (C1C811; by sequence model)
- Streptococcus pneumoniae (strain ATCC 700669 / Spain 23F-1): lgt, Phosphatidylglycerol--prolipoprotein diacylglyceryl transferase (B8ZKX1; by sequence model)
- Streptococcus pneumoniae (strain ATCC BAA-255 / R6): lgt, Phosphatidylglycerol--prolipoprotein diacylglyceryl transferase (Q8DPA3; by sequence model)
- Streptococcus pneumoniae (strain Hungary19A-6): lgt, Phosphatidylglycerol--prolipoprotein diacylglyceryl transferase (B1ICL2; by sequence model)
- Streptococcus pneumoniae (strain JJA): lgt, Phosphatidylglycerol--prolipoprotein diacylglyceryl transferase (C1CF00; by sequence model)
- Streptococcus pneumoniae (strain P1031): lgt, Phosphatidylglycerol--prolipoprotein diacylglyceryl transferase (C1CLC0; by sequence model)
- Streptococcus pneumoniae (strain Taiwan19F-14): lgt, Phosphatidylglycerol--prolipoprotein diacylglyceryl transferase (C1CQU5; by sequence model)
- Streptococcus pneumoniae serotype 19F (strain G54): lgt, Phosphatidylglycerol--prolipoprotein diacylglyceryl transferase (B5E5S0; by sequence model)
- Streptococcus pneumoniae serotype 2 (strain D39 / NCTC 7466): lgt, Phosphatidylglycerol--prolipoprotein diacylglyceryl transferase (Q04JT8; by sequence model)
- Streptococcus pneumoniae serotype 4 (strain ATCC BAA-334 / TIGR4): lgt, Phosphatidylglycerol--prolipoprotein diacylglyceryl transferase (Q97Q19; by sequence model)
- Streptococcus pyogenes serotype M1: lgt, Phosphatidylglycerol--prolipoprotein diacylglyceryl transferase (P60965; by sequence model)
- Streptococcus pyogenes serotype M12 (strain MGAS2096): lgt, Phosphatidylglycerol--prolipoprotein diacylglyceryl transferase (Q1JCV9; by sequence model)
- Streptococcus pyogenes serotype M12 (strain MGAS9429): lgt, Phosphatidylglycerol--prolipoprotein diacylglyceryl transferase (Q1JMT5; by sequence model)
- Streptococcus pyogenes serotype M18 (strain MGAS8232): lgt, Phosphatidylglycerol--prolipoprotein diacylglyceryl transferase (P60964; by sequence model)
- Streptococcus pyogenes serotype M2 (strain MGAS10270): lgt, Phosphatidylglycerol--prolipoprotein diacylglyceryl transferase (Q1JHX9; by sequence model)
- Streptococcus pyogenes serotype M28 (strain MGAS6180): lgt, Phosphatidylglycerol--prolipoprotein diacylglyceryl transferase (Q48UM6; by sequence model)
- Streptococcus pyogenes serotype M3 (strain ATCC BAA-595 / MGAS315): lgt, Phosphatidylglycerol--prolipoprotein diacylglyceryl transferase (P0DC24; by sequence model)
- Streptococcus pyogenes serotype M3 (strain SSI-1): lgt, Phosphatidylglycerol--prolipoprotein diacylglyceryl transferase (P0DC25; by sequence model)
- Streptococcus pyogenes serotype M4 (strain MGAS10750): lgt, Phosphatidylglycerol--prolipoprotein diacylglyceryl transferase (Q1J7Q5; by sequence model)
- Streptococcus pyogenes serotype M49 (strain NZ131): lgt, Phosphatidylglycerol--prolipoprotein diacylglyceryl transferase (B5XKG1; by sequence model)
- Streptococcus pyogenes serotype M5 (strain Manfredo): lgt, Phosphatidylglycerol--prolipoprotein diacylglyceryl transferase (A2RFS5; by sequence model)
- Streptococcus pyogenes serotype M6 (strain ATCC BAA-946 / MGAS10394): lgt, Phosphatidylglycerol--prolipoprotein diacylglyceryl transferase (Q5XD70; by sequence model)
- Streptococcus sanguinis (strain SK36): lgt, Phosphatidylglycerol--prolipoprotein diacylglyceryl transferase (A3CP32; by sequence model)
- Streptococcus suis (strain 05ZYH33): lgt, Phosphatidylglycerol--prolipoprotein diacylglyceryl transferase (A4VWT2; by sequence model)
- Streptococcus suis (strain 98HAH33): lgt, Phosphatidylglycerol--prolipoprotein diacylglyceryl transferase (A4W334; by sequence model)
- Streptococcus thermophilus (strain ATCC BAA-250 / LMG 18311): lgt, Phosphatidylglycerol--prolipoprotein diacylglyceryl transferase (Q5M532; by sequence model)
- Streptococcus thermophilus (strain ATCC BAA-491 / LMD-9): lgt, Phosphatidylglycerol--prolipoprotein diacylglyceryl transferase (Q03LE6; by sequence model)
- Streptococcus thermophilus (strain CNRZ 1066): lgt, Phosphatidylglycerol--prolipoprotein diacylglyceryl transferase (Q5M0J6; by sequence model)
- Streptococcus uberis (strain ATCC BAA-854 / 0140J): lgt, Phosphatidylglycerol--prolipoprotein diacylglyceryl transferase (B9DRJ4; by sequence model)
- Streptomyces avermitilis (strain ATCC 31267 / DSM 46492 / JCM 5070 / NBRC 14893 / NCIMB 12804 / NRRL 8165 / MA-4680): lgt, Phosphatidylglycerol--prolipoprotein diacylglyceryl transferase (Q82A79; by sequence model)
- Streptomyces coelicolor (strain ATCC BAA-471 / A3(2) / M145): lgt2, Phosphatidylglycerol--prolipoprotein diacylglyceryl transferase 2 (Q9FBW3; by sequence model); lgt1, Phosphatidylglycerol--prolipoprotein diacylglyceryl transferase 1 (Q9S2U8; by sequence model)
- Streptomyces griseus subsp. griseus (strain JCM 4626 / CBS 651.72 / NBRC 13350 / KCC S-0626 / ISP 5235): lgt, Phosphatidylglycerol--prolipoprotein diacylglyceryl transferase (B1W0P3; by sequence model)
- Stutzerimonas stutzeri (strain A1501) (Pseudomonas stutzeri): lgt, Phosphatidylglycerol--prolipoprotein diacylglyceryl transferase (A4VGL8; by sequence model)
- Symbiobacterium thermophilum (strain DSM 24528 / JCM 14929 / IAM 14863 / T): lgt, Phosphatidylglycerol--prolipoprotein diacylglyceryl transferase (Q67SE9; by sequence model)
- Synechococcus elongatus (strain ATCC 33912 / PCC 7942 / FACHB-805) (Anacystis nidulans R2): lgt, Phosphatidylglycerol--prolipoprotein diacylglyceryl transferase (Q31NV9; by sequence model)
- Synechococcus sp. (strain ATCC 27144 / PCC 6301 / SAUG 1402/1) (Anacystis nidulans): lgt, Phosphatidylglycerol--prolipoprotein diacylglyceryl transferase (Q5N5A8; by sequence model)
- Synechococcus sp. (strain CC9902): lgt, Phosphatidylglycerol--prolipoprotein diacylglyceryl transferase (Q3AWL5; by sequence model)
- Synechocystis sp. (strain ATCC 27184 / PCC 6803 / Kazusa): lgt, Phosphatidylglycerol--prolipoprotein diacylglyceryl transferase (P72846; by sequence model)
- Teredinibacter turnerae (strain ATCC 39867 / T7901): lgt, Phosphatidylglycerol--prolipoprotein diacylglyceryl transferase (C5BMA2; by sequence model)
- Thermoanaerobacter pseudethanolicus (strain ATCC 33223 / 39E) (Clostridium thermohydrosulfuricum): lgt, Phosphatidylglycerol--prolipoprotein diacylglyceryl transferase (B0K897; by sequence model)
- Thermoanaerobacter sp. (strain X514): lgt, Phosphatidylglycerol--prolipoprotein diacylglyceryl transferase (B0K3X0; by sequence model)
- Thermosynechococcus vestitus (strain NIES-2133 / IAM M-273 / BP-1): lgt, Phosphatidylglycerol--prolipoprotein diacylglyceryl transferase (Q8DH03; by sequence model)
- Thermotoga maritima (strain ATCC 43589 / DSM 3109 / JCM 10099 / NBRC 100826 / MSB8): lgt, Phosphatidylglycerol--prolipoprotein diacylglyceryl transferase (Q9WY05; by sequence model)
- Thermotoga petrophila (strain ATCC BAA-488 / DSM 13995 / JCM 10881 / RKU-1): lgt, Phosphatidylglycerol--prolipoprotein diacylglyceryl transferase (A5IKR3; by sequence model)
- Thermus thermophilus (strain ATCC 27634 / DSM 579 / HB8): lgt, Phosphatidylglycerol--prolipoprotein diacylglyceryl transferase (Q5SLA9; by sequence model)
- Thermus thermophilus (strain ATCC BAA-163 / DSM 7039 / HB27): lgt, Phosphatidylglycerol--prolipoprotein diacylglyceryl transferase (Q72LP2; by sequence model)
- Tolumonas auensis (strain DSM 9187 / NBRC 110442 / TA 4): lgt, Phosphatidylglycerol--prolipoprotein diacylglyceryl transferase (C4LD03; by sequence model)
- Treponema denticola (strain ATCC 35405 / DSM 14222 / CIP 103919 / JCM 8153 / KCTC 15104): lgt, Phosphatidylglycerol--prolipoprotein diacylglyceryl transferase (P60974; by sequence model)
- Treponema pallidum (strain DSM 117211 / Nichols): lgt, Phosphatidylglycerol--prolipoprotein diacylglyceryl transferase (O83824; by sequence model)
- Trichormus variabilis (strain ATCC 29413 / PCC 7937) (Anabaena variabilis): lgt, Phosphatidylglycerol--prolipoprotein diacylglyceryl transferase (Q3MBP7; by sequence model)
- Tropheryma whipplei (strain TW08/27) (Whipple's bacillus): lgt, Phosphatidylglycerol--prolipoprotein diacylglyceryl transferase (Q83HQ2; by sequence model)
- Tropheryma whipplei (strain Twist) (Whipple's bacillus): lgt, Phosphatidylglycerol--prolipoprotein diacylglyceryl transferase (Q820B8; by sequence model)
- Ureaplasma parvum serovar 3 (strain ATCC 27815 / 27 / NCTC 11736): lgt, Phosphatidylglycerol--prolipoprotein diacylglyceryl transferase (B1AI60; by sequence model)
- Ureaplasma parvum serovar 3 (strain ATCC 700970): lgt, Phosphatidylglycerol--prolipoprotein diacylglyceryl transferase (Q9PR70; by sequence model)
- Ureaplasma urealyticum serovar 10 (strain ATCC 33699 / Western): lgt, Phosphatidylglycerol--prolipoprotein diacylglyceryl transferase (B5ZAQ4; by sequence model)
- Verminephrobacter eiseniae (strain EF01-2): lgt, Phosphatidylglycerol--prolipoprotein diacylglyceryl transferase (A1WMU7; by sequence model)
- Vibrio atlanticus (strain LGP32) (Vibrio splendidus (strain Mel32)): lgt, Phosphatidylglycerol--prolipoprotein diacylglyceryl transferase (B7VJ77; by sequence model)
- Vibrio campbellii (strain ATCC BAA-1116): lgt, Phosphatidylglycerol--prolipoprotein diacylglyceryl transferase (A7MXL0; by sequence model)
- Vibrio cholerae serotype O1 (strain ATCC 39315 / El Tor Inaba N16961): lgt, Phosphatidylglycerol--prolipoprotein diacylglyceryl transferase (O87077; by sequence model)
- Vibrio cholerae serotype O1 (strain ATCC 39541 / Classical Ogawa 395 / O395): lgt, Phosphatidylglycerol--prolipoprotein diacylglyceryl transferase (A5F8Y5; by sequence model)
- Vibrio cholerae serotype O1 (strain M66-2): lgt, Phosphatidylglycerol--prolipoprotein diacylglyceryl transferase (C3LSS9; by sequence model)
- Vibrio parahaemolyticus serotype O3:K6 (strain RIMD 2210633): lgt, Phosphatidylglycerol--prolipoprotein diacylglyceryl transferase (Q87SA1; by sequence model)
- Vibrio vulnificus (strain CMCP6): lgt, Phosphatidylglycerol--prolipoprotein diacylglyceryl transferase (Q8DER8; by sequence model)
- Vibrio vulnificus (strain YJ016): lgt, Phosphatidylglycerol--prolipoprotein diacylglyceryl transferase (Q7MNN7; by sequence model)
- Wigglesworthia glossinidia brevipalpis: lgt, Phosphatidylglycerol--prolipoprotein diacylglyceryl transferase (Q8D2N5; by sequence model)
- Wolbachia pipientis subsp. Culex pipiens (strain wPip): lgt, Phosphatidylglycerol--prolipoprotein diacylglyceryl transferase (B3CPW3; by sequence model)
- Wolbachia pipientis wMel: lgt, Phosphatidylglycerol--prolipoprotein diacylglyceryl transferase (Q73H08; by sequence model)
- Wolbachia sp. subsp. Brugia malayi (strain TRS): lgt, Phosphatidylglycerol--prolipoprotein diacylglyceryl transferase (Q5GTK3; by sequence model)
- Wolbachia sp. subsp. Drosophila simulans (strain wRi): lgt, Phosphatidylglycerol--prolipoprotein diacylglyceryl transferase (C0R393; by sequence model)
- Wolinella succinogenes (strain ATCC 29543 / DSM 1740 / CCUG 13145 / JCM 31913 / LMG 7466 / NCTC 11488 / FDC 602W) (Vibrio succinogenes): lgt, Phosphatidylglycerol--prolipoprotein diacylglyceryl transferase (Q7M7S6; by sequence model)
- Xanthomonas campestris pv. campestris (strain 8004): lgt, Phosphatidylglycerol--prolipoprotein diacylglyceryl transferase (Q4UR34; by sequence model)
- Xanthomonas campestris pv. campestris (strain ATCC 33913 / DSM 3586 / NCPPB 528 / LMG 568 / P 25): lgt, Phosphatidylglycerol--prolipoprotein diacylglyceryl transferase (Q8PCE8; by sequence model)
- Xanthomonas campestris pv. campestris (strain B100): lgt, Phosphatidylglycerol--prolipoprotein diacylglyceryl transferase (B0RUI8; by sequence model)
- Xanthomonas citri pv. citri (strain 306): lgt, Phosphatidylglycerol--prolipoprotein diacylglyceryl transferase (Q8PP47; by sequence model)
- Xanthomonas euvesicatoria pv. vesicatoria (strain 85-10) (Xanthomonas campestris pv. vesicatoria): lgt, Phosphatidylglycerol--prolipoprotein diacylglyceryl transferase (Q3BX88; by sequence model)
- Xanthomonas oryzae pv. oryzae (strain KACC10331 / KXO85): lgt, Phosphatidylglycerol--prolipoprotein diacylglyceryl transferase (Q5GWB4; by sequence model)
- Xanthomonas oryzae pv. oryzae (strain MAFF 311018): lgt, Phosphatidylglycerol--prolipoprotein diacylglyceryl transferase (Q2NZH8; by sequence model)
- Xanthomonas oryzae pv. oryzae (strain PXO99A): lgt, Phosphatidylglycerol--prolipoprotein diacylglyceryl transferase (B2SPS7; by sequence model)
- Xylella fastidiosa (strain 9a5c): lgt, Phosphatidylglycerol--prolipoprotein diacylglyceryl transferase (Q9PB12; by sequence model)
- Xylella fastidiosa (strain M12): lgt, Phosphatidylglycerol--prolipoprotein diacylglyceryl transferase (B0U3J1; by sequence model)
- Xylella fastidiosa (strain M23): lgt, Phosphatidylglycerol--prolipoprotein diacylglyceryl transferase (B2I6F1; by sequence model)
- Xylella fastidiosa (strain Temecula1 / ATCC 700964): lgt, Phosphatidylglycerol--prolipoprotein diacylglyceryl transferase (Q87BT3; by sequence model)
- Yersinia enterocolitica serotype O:8 / biotype 1B (strain NCTC 13174 / 8081): lgt, Phosphatidylglycerol--prolipoprotein diacylglyceryl transferase (A1JPD0; by sequence model)
- Yersinia pestis: lgt, Phosphatidylglycerol--prolipoprotein diacylglyceryl transferase (Q8ZHV0; by sequence model)
- Yersinia pestis (strain Pestoides F): lgt, Phosphatidylglycerol--prolipoprotein diacylglyceryl transferase (A4TLC6; by sequence model)
- Yersinia pestis bv. Antiqua (strain Angola): lgt, Phosphatidylglycerol--prolipoprotein diacylglyceryl transferase (A9R2R4; by sequence model)
- Yersinia pestis bv. Antiqua (strain Antiqua): lgt, Phosphatidylglycerol--prolipoprotein diacylglyceryl transferase (Q1CAS0; by sequence model)
- Yersinia pestis bv. Antiqua (strain Nepal516): lgt, Phosphatidylglycerol--prolipoprotein diacylglyceryl transferase (Q1CFB4; by sequence model)
- Yersinia pseudotuberculosis serotype I (strain IP32953): lgt, Phosphatidylglycerol--prolipoprotein diacylglyceryl transferase (Q667F8; by sequence model)
- Yersinia pseudotuberculosis serotype IB (strain PB1/+): lgt, Phosphatidylglycerol--prolipoprotein diacylglyceryl transferase (B2JZ67; by sequence model)
- Yersinia pseudotuberculosis serotype O:1b (strain IP 31758): lgt, Phosphatidylglycerol--prolipoprotein diacylglyceryl transferase (A7FFD9; by sequence model)
- Yersinia pseudotuberculosis serotype O:3 (strain YPIII): lgt, Phosphatidylglycerol--prolipoprotein diacylglyceryl transferase (B1JQC9; by sequence model)
- Zymomonas mobilis subsp. mobilis (strain ATCC 31821 / ZM4 / CP4): lgt, Phosphatidylglycerol--prolipoprotein diacylglyceryl transferase (Q9FDM1; by sequence model)

Literature: PMID:9139912, PMID:8051048, PMID:7592473, PMID:22287519, PMID:7896715
